MNXR146337: ribonucleoside-diphosphate reductase (UDP) (glutaredoxin)

Reaction: UDP (MNXM1102128) + glutaredoxin (reduced) (MNXM741339) = dUDP (MNXM572) + glutaredoxin (oxidized) (MNXM729081) + H2O (WATER)
Not balanced or not checked.
Compounds:
- UDP (MNXM1102128; chebi:58223), C9H11N2O12P2, charge -3, SMILES O=C1C=CN([C@@H]2O[C@H](COP(=O)([O-])OP(=O)([O-])[O-])[C@@H](O)[C@H]2O)C(=O)N1
- glutaredoxin (reduced) (MNXM741339; seedM:cpd15481)
- dUDP (MNXM572; chebi:60471), C9H11N2O11P2, charge -3, SMILES O=C1C=CN([C@H]2C[C@H](O)[C@@H](COP(=O)([O-])OP(=O)([O-])[O-])O2)C(=O)N1
- glutaredoxin (oxidized) (MNXM729081; seedM:cpd15480)
- H2O (WATER; mnx:WATER), H2O, charge 0, SMILES [H]O[H]

The same reaction in each source database:
- ModelSEED rxn09234 (ribonucleoside-diphosphate reductase (UDP) (glutaredoxin); RNDR4b): UDP + glutaredoxin (reduced) = H2O + dUDP + glutaredoxin (oxidized)
